MNXR153902: Uptake of 3-alpha-5-beta-dihydroxy pravastatin by hepatocytes

Reaction: hydrogencarbonate (MNXM1094693) [side 1] + 3'-alpha,5'beta-dihydroxy-pravastatin / 3'-alpha5'beta6'beta-trihydroxy pravastatin (MNXM744420) [side 2] = hydrogencarbonate (MNXM1094693) [side 2] + 3'-alpha,5'beta-dihydroxy-pravastatin / 3'-alpha5'beta6'beta-trihydroxy pravastatin (MNXM744420) [side 1]
Mass and charge balanced. Transport between compartments.
Compounds:
- hydrogencarbonate (MNXM1094693; chebi:17544), CHO3, charge -1, SMILES [H]OC(=O)[O-]
- 3'-alpha,5'beta-dihydroxy-pravastatin / 3'-alpha5'beta6'beta-trihydroxy pravastatin (MNXM744420; biggM:35dhpvs), C23H35NaO9, charge 0, SMILES CCC(C)C(=O)OC1CC(O)C(O)=C2C=C(O)C(C)C(CCC(O)CC(O)CC(=O)O[Na])C21

The same reaction in each source database:
- BiGG 35DHPVSthc (Uptake of 3-alpha-5-beta-dihydroxy pravastatin by hepatocytes): Bicarbonate [extracellular] + 3'-alpha,5'beta-dihydroxy-pravastatin / 3'-alpha5'beta6'beta-trihydroxy pravastatin [cytosol] = Bicarbonate [cytosol] + 3'-alpha,5'beta-dihydroxy-pravastatin / 3'-alpha5'beta6'beta-trihydroxy pravastatin [extracellular]
